GMP biosynthesis in Staphylococcus aureus (strain Mu50 / ATCC 700699)

Class: Purine metabolism

Sub-pathway: GMP from XMP (L-Gln route)
Step 1 of 1: GMP synthase [glutamine-hydrolyzing], gene guaA (SAV0391), UniProt P64296, EC 6.3.5.2
  XMP + L-glutamine + ATP + H2O = GMP + L-glutamate + AMP + diphosphate + 2 H(+) [RHEA:11680]
  Function: Catalyzes the synthesis of GMP from XMP.
  Evidence for the pathway: by sequence model
